Organism: Homo sapiens
Location: Cell membrane; Single-pass type I membrane protein
General function: Involved in calcium ion binding
Specific function: Potential calcium-dependent cell-adhesion protein. May be involved in the establishment and maintenance of specific neuronal connections in the brain
Domains: Cadherin (PF00028), Cadherin_2 (PF08266)

Associated metabolites
Calcium

Gene Ontology
Component: cell part; membrane; plasma membrane
Function: ion binding; cation binding; metal ion binding; binding; calcium ion binding
Process: cellular process; cell adhesion; cell-cell adhesion; homophilic cell adhesion

References
PMID 15489334, PMID 17974005, PMID 10380929, PMID 11322959

Protein: Protocadherin beta-5 (gene PCDHB5, UniProt Q9Y5E4, HMDBP07895, locus 5q31); also called PCDH-beta-5